Pathway figure: A proposed mechanism for the effects of MH on cardiac insulin resistance in obese mice
Paper: Magnolia Bioactive Constituent 4-O-Methylhonokiol Prevents the Impairment of Cardiac Insulin Signaling and the Cardiac Pathogenesis in High-Fat Diet-Induced Obese Mice. Zhiguo Zhang, et al. Int J Biol Sci. 2015;11(8):879-891. PMC4495406, F10
Automatic matches of the figure's words to Homo sapiens gene names (unchecked): AKT1, CD36, AKT3, AKT2

Caption: A proposed mechanism for the effects of MH on cardiac insulin resistance in obese mice. MH might upregulate Akt (mainly Akt2) activity to ameliorate obesity-impaired cardiac insulin signaling. On the other hand, MH might attenuate oxidative stress-induced insulin resistance by activating the Akt-Nrf2 pathway. Lastly, MH might inhibit expression of CD36, which decreases FA uptake, and preserve the FA oxidation pathway (AMPK-Sirt1-PGC-1α), subsequently reducing intracellular lipid accumulation and finally reversing insulin signaling.
